Organism: Archaeoglobales
Source: RegPrecise 3
Regulator type: Transcription factor
Genomes: Archaeoglobus fulgidus DSM 4304 (2 genes); Archaeoglobus profundus DSM 5631 (3 genes); Ferroglobus placidus DSM 10642 (3 genes)
Most common sites: TTTGAGGTGCTTCTCATA, CTTGAGAATCATCTCACG, TTTGAGATATATCTCAAA, TTTGAGAAAAATCTCAAA, TCTGAGAAGCATCTCATT

Regulated gene orthologs, most conserved first:
- rbkR (DNA-binding HTH domain in riboflavin kinase / CTP-dependent archaeal riboflavin kinase): 3 of 3 genomes (AF2106, Arcpr_1275, Ferp_0920)
- ribB (3,4-dihydroxy-2-butanone 4-phosphate synthase): 3 of 3 genomes (AF2107, Arcpr_1274, Ferp_0919)
- ribBA (3,4-dihydroxy-2-butanone 4-phosphate synthase / GTP cyclohydrolase II (EC 3.5.4.25)): 2 of 3 genomes (Arcpr_1140, Ferp_1619)

Regulog: RbkR - Archaeoglobales
Biological process: Riboflavin biosynthesis
Effector: Flavin mononucleotide
Regulator family: [Other]
